Caption: Pathways of proline biosynthesis in B. subtilis. The major pathway of proline synthesis from glutamate is shown as a descending series of reactions. Some proline is also apparently synthesized from glutamate via ornithine (an intermediate in arginine synthesis) by the action of the RocD product (unpublished results). Since no ortholog of E. coli ArgE protein is present in B. subtilis, conversion of N-acetylglutamic γ-semialdehyde (an intermediate in arginine synthesis) to γ-glutamic semialdehyde () apparently does not occur. Details of the anabolic pathway from glutamate to ornithine and the catabolic reaction from γ-glutamic semialdehyde to glutamate have been omitted. The catabolism of citrulline includes its conversion to ornithine (unpublished data) but has not been characterized further. Ornithine cyclodeaminase (dashed line) is not present in B. subtilis. The proG and proI genes have been previously known as ykeA and yqjO, respectively.
Paper: Multiple Genes for the Last Step of Proline  Biosynthesis in Bacillus subtilis. Boris R. Belitsky, et al. J Bacteriol. 2001 Jul;183(14):4389-4392. PMC95331, F1
Pathway figure: Pathways of proline biosynthesis in B
